One subsystem of Ankrah2021 - Genome scale metabolic model of Drosophila gut microbe Lactobacillus brevis (BioModels MODEL2002040005), a genome-scale metabolic model of Levilactobacillus brevis: 8 reactions and 2 genes.

1. 3R 3 Hydroxybutanoyl acyl carrier protein hydro lyase, EC 4.2.1.59
   (3R)-3-Hydroxybutanoyl-[acyl-carrier protein] => But-2-enoyl-[acyl-carrier protein] + H2O  (cytoplasm)
   Genes: LbDm2_0294 or LbDm2_0302

2. 3R 3 Hydroxybutanoyl acyl carrier protein hydro lyase, EC 4.2.1.59
   (R)-3-Hydroxydodecanoyl-[acyl-carrier protein] => trans-Dodec-2-enoyl-[acyl-carrier protein] + H2O  (cytoplasm)
   Genes: LbDm2_0294 or LbDm2_0302

3. 3R 3 Hydroxybutanoyl acyl carrier protein hydro lyase, EC 4.2.1.59
   (3R)-3-Hydroxydecanoyl-[acyl-carrier protein] => trans-Dec-2-enoyl-[acyl-carrier protein] + H2O  (cytoplasm)
   Genes: LbDm2_0294 or LbDm2_0302

4. 3R 3 Hydroxypalmitoyl acyl carrier protein hydro lyase, EC 4.2.1.59
   (3R)-3-Hydroxypalmitoyl-[acyl-carrier protein] => trans-Hexadec-2-enoyl-[acyl-carrier protein] + H2O  (cytoplasm)
   Genes: LbDm2_0294 or LbDm2_0302

5. 3R 3 Hydroxybutanoyl acyl carrier protein hydro lyase, EC 4.2.1.59
   (R)-3-Hydroxyhexanoyl-[acp] => trans-Hex-2-enoyl-[acp] + H2O  (cytoplasm)
   Genes: LbDm2_0294 or LbDm2_0302

6. 3R 3 Hydroxybutanoyl acyl carrier protein hydro lyase, EC 4.2.1.59
   (R)-3-Hydroxyoctanoyl-[acyl-carrier protein] => trans-Oct-2-enoyl-[acp] + H2O  (cytoplasm)
   Genes: LbDm2_0294 or LbDm2_0302

7. 3R 3 Hydroxyoctadecanoyl acyl carrier protein hydro lyase, EC 4.2.1.59
   (3R)-3-Hydroxyoctadecanoyl-[acyl-carrier protein => trans-Octadec-2-enoyl-[acyl-carrier-protein] + H2O  (cytoplasm)
   Genes: LbDm2_0294 or LbDm2_0302

8. 3R 3 Hydroxypalmitoyl acyl carrier protein hydro lyase, EC 4.2.1.59
   (3R)-3-Hydroxytetradecanoyl-[acyl-carrier protein] => trans-Tetradec-2-enoyl-[acyl-carrier protein] + H2O  (cytoplasm)
   Genes: LbDm2_0294 or LbDm2_0302

Genes: LbDm2_0294, LbDm2_0302

Subsystem: Fatty acid biosynthesis